AKT3 (Homo sapiens): relations recorded in HumanCyc
Pathway Commons derived these pairs by rule from the database's reactions. Any PMIDs belong to those reactions, and may not test the pair.

AKT3 catalyses a step that follows the step catalysed by OGA [PMID 11788610].